MNXR135171: Nitrous-oxide:(acceptor) oxidoreductase (NO-forming)

Reaction: NADH (MNXM10) + nitric oxide (MNXM1107902) = nitrous oxide (MNXM738430) + NAD(+) (MNXM8) + H2O (WATER)
Not balanced or not checked.
EC numbers: 1.7.99.7 (Transferred entry: 1.7.2.5)

The same reaction in each source database:
- ModelSEED rxn06173 (Nitrous-oxide:(acceptor) oxidoreductase (NO-forming)): NADH + H+ + NO = H2O + NAD + Nitrous oxide
